Class: voltage-gated ion channel

Members:
1. Kir1.1: KCNJ1 (potassium inwardly rectifying channel subfamily J member 1)
2. Kir2.1: KCNJ2 (potassium inwardly rectifying channel subfamily J member 2)
3. Kir2.2: KCNJ12 (potassium inwardly rectifying channel subfamily J member 12)
4. Kir2.3: KCNJ4 (potassium inwardly rectifying channel subfamily J member 4)
5. Kir2.4: KCNJ14 (potassium inwardly rectifying channel subfamily J member 14)
6. Kir3.1: KCNJ3 (potassium inwardly rectifying channel subfamily J member 3)
7. Kir3.2: KCNJ6 (potassium inwardly rectifying channel subfamily J member 6)
8. Kir3.3: KCNJ9 (potassium inwardly rectifying channel subfamily J member 9)
9. Kir3.4: KCNJ5 (potassium inwardly rectifying channel subfamily J member 5)
10. Kir4.1: KCNJ10 (potassium inwardly rectifying channel subfamily J member 10)
11. Kir4.2: KCNJ15 (potassium inwardly rectifying channel subfamily J member 15)
12. Kir5.1: KCNJ16 (potassium inwardly rectifying channel subfamily J member 16)
13. Kir6.1: KCNJ8 (potassium inwardly rectifying channel subfamily J member 8)
14. Kir6.2: KCNJ11 (potassium inwardly rectifying channel subfamily J member 11)
15. Kir7.1: KCNJ13 (potassium inwardly rectifying channel subfamily J member 13)

Target family: Inwardly rectifying potassium channels (KIR)